BioModels MODEL1006230028: Tabak2010_NeuronalNetworks

Publication: PMID 20164396

This a model from the article:
Mechanism for the universal pattern of activity in developing neuronal networks.
Tabak J, Mascagni M, Bertram R. J Neurophysiol 2010 Feb 17; [Epub ahead of print] 20164396 ,
Abstract:
Spontaneous episodic activity is a fundamental mode of operation of developing networks. Surprisingly, the duration of an episode of activity correlates with the length of the silent interval that precedes it, but not with the interval that follows. Here we use a modeling approach to explain this characteristic but so far unexplained feature of developing networks. Because the correlation pattern is observed in networks with different structures and components, a satisfactory model needs to generate the right pattern of activity regardless of the details of network architecture or individual cell properties. We thus developed simple models incorporating excitatory coupling between heterogeneous neurons and activity-dependent synaptic depression. These models robustly generated episodic activity with the correct correlation pattern. The correlation pattern resulted from episodes being triggered at random levels of recovery from depression while they terminated around the same level of depression. To explain this fundamental difference between episode onset and termination, we then used a mean field model, where only average activity and average level of recovery from synaptic depression are considered. In this model, episode onset is highly sensitive to inputs. Thus, noise resulting from random coincidences in the spike times of individual neurons led to the high variability at episode onset and to the observed correlation pattern. This work further demonstrates that networks with widely different architectures, different cell types and different functions, all operate according to the same general mechanism early in their development.
This model was taken from the CellML repository and automatically converted to SBML.
The original model was: Tabak J, Mascagni M, Bertram R. (2010) - version=1.0
The original CellML model was created by:
Geoffrey Nunns
The University of Auckland


Rules and equations
- d(a)/dt = (ainf - a + noise) / 1
- d(s)/dt = (sinf - s) / taus
- noise = n * wi
- ainf = 1 / (1 + exp((w * s * a - th0) / ka))
- sinf = 1 / (1 + exp((a - ths) / ks))

Parameters
a = 0.1; w = 0.8; ka = -0.05; th0 = 0.17; n = 0.01; wi = 0; s = 0.3; taus = 250; ks = 0.05; ths = 0.2